A biochemical reaction

Equation:
2 S-Adenosyl-L-methionine + Heme + 2 Reduced flavodoxin <=> S-Adenosyl-L-homocysteine + L-Methionine + 5'-Deoxyadenosine + Anaerobilin + Fe2+ + 2 Oxidized flavodoxin

Compounds:
  S-Adenosyl-L-methionine (C00019, C15H22N6O5S)
  S-Adenosyl-L-homocysteine (C00021, C14H20N6O5S)
  Heme (C00032, C34H32FeN4O4)
  L-Methionine (C00073, C5H11NO2S)
  Reduced flavodoxin (C02745)
  Oxidized flavodoxin (C02869)
  5'-Deoxyadenosine (C05198, C10H13N5O3)
  Fe2+ (C14818, Fe)
  Anaerobilin (C21603, C35H36N4O4)

The reaction described above: S-adenosyl-L-methionine:protoheme C-methyltransferase (anaerobilin-producing)
KEGG reaction R11700

Enzymes:
  anaerobilin synthase (EC 2.1.1.342)

Orthologs:
  anaerobilin synthase (chuW, K21936)

Cross-references:
  RHEA: 15432
